L-isoleucine biosynthesis in Bacillus velezensis (strain DSM 23117 / BGSC 10A6 / LMG 26770 / FZB42) (Bacillus amyloliquefaciens subsp. plantarum)

Class: Amino-acid biosynthesis

Sub-pathway: L-isoleucine from 2-oxobutanoate
Step 2 of 4: Ketol-acid reductoisomerase (NADP(+)), gene ilvC (RBAM_025350), UniProt A7Z7B9, EC 1.1.1.86
  (2R)-2,3-dihydroxy-3-methylbutanoate + NADP(+) = (2S)-2-acetolactate + NADPH + H(+) [RHEA:22068]
  (2R,3R)-2,3-dihydroxy-3-methylpentanoate + NADP(+) = (S)-2-ethyl-2-hydroxy-3-oxobutanoate + NADPH + H(+) [RHEA:13493]
  Cofactors: Mg(2+)
  Function: Involved in the biosynthesis of branched-chain amino acids (BCAA). Catalyzes an alkyl-migration followed by a ketol-acid reduction of (S)-2-acetolactate (S2AL) to yield (R)-2,3-dihydroxy-isovalerate. In the isomerase reaction, S2AL is rearranged via a Mg-dependent methyl migration to produce 3-hydroxy-3-methyl-2-ketobutyrate (HMKB). In the reductase reaction, this 2-ketoacid undergoes a metal-dependent reduction by NADPH to yield (R)-2,3-dihydroxy-isovalerate.
  Evidence for the pathway: by sequence model
Step 3 of 4: Dihydroxy-acid dehydratase, gene ilvD (RBAM_020010), UniProt A7Z5T7, EC 4.2.1.9
  (2R)-2,3-dihydroxy-3-methylbutanoate => 3-methyl-2-oxobutanoate + H2O [RHEA:24809]
  (2R,3R)-2,3-dihydroxy-3-methylpentanoate => (S)-3-methyl-2-oxopentanoate + H2O [RHEA:27694]
  Cofactors: [2Fe-2S] cluster, Mg(2+)
  Function: Functions in the biosynthesis of branched-chain amino acids. Catalyzes the dehydration of (2R,3R)-2,3-dihydroxy-3-methylpentanoate (2,3-dihydroxy-3-methylvalerate) into 2-oxo-3-methylpentanoate (2-oxo-3-methylvalerate) and of (2R)-2,3-dihydroxy-3-methylbutanoate (2,3-dihydroxyisovalerate) into 2-oxo-3-methylbutanoate (2-oxoisovalerate), the penultimate precursor to L-isoleucine and L-valine, respectively.
  Evidence for the pathway: by sequence model
